Pathway: Mineral absorption
KEGG reference pathway map04978
Class: Organismal Systems > Digestive system

Minerals are one of the five fundamental groups of nutrients needed to sustain life. Of the minerals, calcium plays innumerable roles in our bodies, serving as a main component of bone as well as an intracellular messenger in muscle contraction/relaxation, neural networks, the immune system, and endocrine/exocrine cells. Iron, copper, and other metals are required for redox reactions (as cofactors) and for oxygen transport and binding (in hemoglobin and myoglobin). Many enzymes require specific metal atoms to complete their catalytic functions. Animal tissues need moderate quantities of some elements (Ca, P, K, Na, Mg, S, and Cl) and trace amounts of others (Mn, Fe, I, Co, Cr, Cu, Zn, and Se). The minerals are absorbed by either passive or active transport systems through the intestinal mucosa, often using specialized transport proteins, such as ferritin for Fe3+ and vitamin D-induced protein for calcium.

Interactions and regulation:
* Calcitriol binds VDR.
* VDR induces expression of SLC34A, TRPV6, S100G, ATP2B and SLC8A.
* Calcium cation binds S100G.
* S100G dissociates from Calcium cation.
* Copper binds MT1_2.
* MT1_2 binds Zinc cation.
* SLC40A1 binds HEPH.
* Fe3+ binds TF.
* Copper binds ATOX1.

Orthologs on the map:
* heme oxygenase 1 (HMOX1, K00510) [EC 1.14.14.18]: human HMOX1, HMOX2
* ferritin heavy chain (FTH1, K00522) [EC 1.16.3.1]: human FTH1, FTMT
* sodium/potassium-transporting ATPase subunit gamma (FXYD domain-containing ion transport regulator 2) (FXYD2, ATP1G1, K01538): human FXYD2
* sodium/potassium-transporting ATPase subunit alpha (ATP1A, K01539) [EC 7.2.2.13]: human ATP1A1, ATP1A2, ATP1A3, ATP1A4
* sodium/potassium-transporting ATPase subunit beta (ATP1B, CD298, K01540): human ATP1B4, ATP1B1, ATP1B2, ATP1B3
* transient receptor potential cation channel subfamily V member 6 (TRPV6, K04975): human TRPV6
* transient receptor potential cation channel subfamily M member 6 (TRPM6, CHAK2, K04981) [EC 2.7.11.1]: human TRPM6
* transient receptor potential cation channel subfamily M member 7 (TRPM7, CHAK1, K04982) [EC 2.7.11.1]: human TRPM7
* chloride channel 2 (CLCN2, K05011): human CLCN2
* solute carrier family 6 (neurotransmitter transporter) member 19 (SLC6A19, K05334): human SLC6A19
* solute carrier family 8 (sodium/calcium exchanger) (SLC8A, NCX, K05849): human SLC8A2, SLC8A1, SLC8A3
* P-type Ca2+ transporter type 2B (ATP2B, K05850) [EC 7.2.2.10]: human ATP2B1, ATP2B2, ATP2B3, ATP2B4
* copper chaperone (ATOX1, ATX1, K07213): human ATOX1; budding yeast ATX1
* plasma membrane ascorbate-dependent reductase (CYBRD1, Dcytb, K08370) [EC 7.2.1.3]: human CYBRD1
* vitamin D3 receptor (VDR, NR1I1, K08539): human VDR
* solute carrier family 9 (sodium/hydrogen exchanger), member 3 (SLC9A3, NHE3, K12040): human SLC9A3
* ferritin light chain (FTL, K13625): human FTL
* solute carrier family 26 (chloride anion exchanger), member 3 (SLC26A3, DRA, K14078): human SLC26A3
* solute carrier family 5 (sodium/glucose cotransporter), member 1 (SLC5A1, SGLT1, K14158): human SLC5A1
* MFS transporter, PCFT/HCP family, solute carrier family 46 (folate transporter), member 1 (SLC46A1, K14613): human SLC46A1
* solute carrier family 34 (sodium-dependent phosphate cotransporter) (SLC34A, NPT, K14683): human SLC34A2, SLC34A3, SLC34A1
* solute carrier family 40 (iron-regulated transporter), member 1 (SLC40A1, FPN1, K14685): human SLC40A1
* solute carrier family 31 (copper transporter), member 1 (SLC31A1, CTR1, K14686): human SLC31A1; budding yeast CTR2, CTR3, CTR1
* solute carrier family 30 (zinc transporter), member 1 (SLC30A1, ZNT1, K14688): human SLC30A1; budding yeast ZRC1, COT1
* solute carrier family 26 (sulfate anion transporter), member 6 (SLC26A6, K14704): human SLC26A6
* solute carrier family 26 (sulfate anion transporter), member 9 (SLC26A9, K14706): human SLC26A9
* solute carrier family 39 (zinc transporter), member 4 (SLC39A4, ZIP4, K14710): human SLC39A4
* protein S100-G (S100G, K14734): human S100G
* hephaestin (HEPH, K14735) [EC 1.16.3.1]: human HEPHL1, HEPH
* transferrin (TF, K14736): human TF
* metalloreductase STEAP1 (STEAP1, K14737) [EC 1.16.1.-]: human STEAP1
* metalloreductase STEAP2 (STEAP2, K14738) [EC 1.16.1.-]: human STEAP2
* metallothionein 1/2 (MT1_2, K14739): human 107984936, MT1A, MT1B, MT1E, MT1F, MT1G, MT1H, MT1M, MT1X, MT2A, MT1HL1
* P-type Cu+ transporter (copA, ctpA, K17686) [EC 7.2.2.8]: human ATP7A, ATP7B; budding yeast CCC2; E. coli copA
* natural resistance-associated macrophage protein 2 (SLC11A2, DMT1, K21398): human SLC11A2
* heme oxygenase 2 (HMOX2, K21418) [EC 1.14.14.18]: human HMOX2

Compounds:
* Orthophosphate (C00009)
* D-Glucose (C00031)
* Heme (C00032)
* Glycine (C00037)
* Zinc cation (C00038)
* L-Alanine (C00041)
* L-Glutamine (C00064)
* L-Serine (C00065)
* Copper (C00070)
* L-Methionine (C00073)
* Calcium cation (C00076)
* L-Tryptophan (C00078)
* L-Phenylalanine (C00079)
* H+ (C00080)
* L-Leucine (C00123)
* D-Galactose (C00124)
* L-Proline (C00148)
* L-Asparagine (C00152)
* L-Valine (C00183)
* L-Threonine (C00188)
* Potassium cation (C00238)
* HCO3- (C00288)
* Magnesium cation (C00305)
* L-Isoleucine (C00407)
* Cl- (C00698)
* Sodium cation (C01330)
* Calcitriol (C01673)
* Fe2+ (C14818)
* Fe3+ (C14819)

Related pathways:
* Porphyrin metabolism (map00860)
* Tight junction (map04530)
* Carbohydrate digestion and absorption (map04973)
* Protein digestion and absorption (map04974)

References:
* Perez AV et al. Minireview on regulation of intestinal calcium absorption. Emphasis on molecular mechanisms of transcellular pathway. Digestion 77:22-34 (2008) doi:10.1159/000116623
* Khanal RC and Nemere I. Regulation of intestinal calcium transport. Annu Rev Nutr 28:179-96 (2008) doi:10.1146/annurev.nutr.010308.161202
* Hoenderop JG et al. Calcium absorption across epithelia. Physiol Rev 85:373-422 (2005) doi:10.1152/physrev.00003.2004
* Bouillon R et al. Intestinal calcium absorption: Molecular vitamin D mediated mechanisms. J Cell Biochem 88:332-9 (2003) doi:10.1002/jcb.10360
* Chua AC et al. The regulation of cellular iron metabolism. Crit Rev Clin Lab Sci 44:413-59 (2007) doi:10.1080/10408360701428257
* West AR and Oates PS. Mechanisms of heme iron absorption: current questions and controversies. World J Gastroenterol 14:4101-10 (2008) doi:10.3748/wjg.14.4101
* Dunn LL et al. Iron uptake and metabolism in the new millennium. Trends Cell Biol 17:93-100 (2007) doi:10.1016/j.tcb.2006.12.003
* Donovan A et al. The ins and outs of iron homeostasis. Physiology (Bethesda) 21:115-23 (2006) doi:10.1152/physiol.00052.2005
* Lonnerdal B. Intestinal regulation of copper homeostasis: a developmental perspective. Am J Clin Nutr 88:846S-50S (2008) doi:10.1093/ajcn/88.3.846S
* Prohaska JR. Role of copper transporters in copper homeostasis. Am J Clin Nutr 88:826S-9S (2008) doi:10.1093/ajcn/88.3.826S
* Wang X and Zhou B. Dietary zinc absorption: A play of Zips and ZnTs in the gut. IUBMB Life 62:176-82 (2010) doi:10.1002/iub.291
* Lichten LA and Cousins RJ. Mammalian zinc transporters: nutritional and physiologic regulation. Annu Rev Nutr 29:153-76 (2009) doi:10.1146/annurev-nutr-033009-083312
* Quamme GA. Recent developments in intestinal magnesium absorption. Curr Opin Gastroenterol 24:230-5 (2008) doi:10.1097/MOG.0b013e3282f37b59
* Donowitz M et al. NHE3 regulatory complexes. J Exp Biol 212:1638-46 (2009) doi:10.1242/jeb.028605
* Kato A and Romero MF. Regulation of Electroneutral NaCl Absorption by the Small Intestine. Annu Rev Physiol 73:261-81 (2011) doi:10.1146/annurev-physiol-012110-142244
* Sabbagh Y et al. Intestinal npt2b plays a major role in phosphate absorption and homeostasis. J Am Soc Nephrol 20:2348-58 (2009) doi:10.1681/ASN.2009050559
* Marks J et al. Intestinal phosphate absorption and the effect of vitamin D: a comparison of rats with mice. Exp Physiol 91:531-7 (2006) doi:10.1113/expphysiol.2005.032516
* PubMed ids linked to this entry: 12520535, 15618484, 16431934, 16565477, 17194590, 17943492, 18277073, 18301276, 18598134, 18636652, 18779302, 18779306, 19400752, 19448074, 19729436, 20120011, 21054167
